2-demethylmenaquinol-8 + dimethyl sulfoxide = 2-demethylmenaquinone-8 + dimethyl sulfide + H2O
Rhea reaction RHEA:30587

Left side:
- 2-demethylmenaquinol-8: CHEBI:61873; formula C50H72O2, charge 0; SMILES CC(C)=CCC/C(C)=C/CC/C(C)=C/CC/C(C)=C/CC/C(C)=C/CC/C(C)=C/CC/C(C)=C/CC/C(C)=C/Cc1cc(O)c2ccccc2c1O
- dimethyl sulfoxide: CHEBI:28262; formula C2H6OS, charge 0; SMILES CS(C)=O
Right side:
- 2-demethylmenaquinone-8: CHEBI:48455; formula C50H70O2, charge 0; SMILES CC(C)=CCC/C(C)=C/CC/C(C)=C/CC/C(C)=C/CC/C(C)=C/CC/C(C)=C/CC/C(C)=C/CC/C(C)=C/CC1=CC(=O)c2ccccc2C1=O
- dimethyl sulfide: CHEBI:17437; formula C2H6S, charge 0; SMILES CSC
- H2O [water]: CHEBI:15377; formula H2O, charge 0; SMILES O
Reaction SMILES (left to right): CC(C)=CCC/C(C)=C/CC/C(C)=C/CC/C(C)=C/CC/C(C)=C/CC/C(C)=C/CC/C(C)=C/CC/C(C)=C/CC1=C(\O)C2=C(C=CC=C2)/C(O)=C\1.CS(C)=O>>CC(C)=CCC/C(C)=C/CC/C(C)=C/CC/C(C)=C/CC/C(C)=C/CC/C(C)=C/CC/C(C)=C/CC/C(C)=C/C/C1=C/C(=O)C2=C(C=CC=C2)C1=O.CSC.[H]O[H]
Status: approved, chemically balanced.

Literature: PMID:9230919
